RPN4 regulon (part 2 of 2)
Candida albicans SC5314, YEASTRACT+

Systematic name: C1_04330W_A
Product: stress-regulated transcription factor
Targets: 3176 genes: 0 with DNA binding evidence, 3176 with expression evidence, 0 with both
Sign: positive means that the factor raises the gene's expression

C1_11000C_A, C1_11050W_A, C1_11280W_A, C1_11300C_A, C1_11390W_A, C1_11410C_A, C1_11780W_A, C1_12040W_A, C1_12440W_A, C1_12470W_A, C1_12630C_A, C1_12800W_A, C1_12910W_A, C1_12980W_A, C1_12990W_A, C1_13000W_A, C1_13040C_A, C1_13100W_A, C1_13130C_A, C1_13380W_A, C1_13500C_A, C1_13720W_A, C1_14060W_A, C1_14170W_A, C1_14270W_A,
C2_00180C_A, C2_00400C_A, C2_00600C_A, C2_00620C_A, C2_00630C_A, C2_00820W_A, C2_00900W_A, C2_01050W_A, C2_01060C_A, C2_01450C_A, C2_01630W_A, C2_01760C_A, C2_02080W_A, C2_02150C_A, C2_02220C_A, C2_02530W_A, C2_02550C_A, C2_02570W_A, C2_02580W_A, C2_02650C_A, C2_02910W_A, C2_03630W_A, MNN42, MNN41, C2_04000C_A,
C2_04070C_A, C2_04090W_A, TIF33, C2_04410W_A, C2_04430W_A, C2_04450W_A, C2_04830W_A, C2_05420C_A, C2_05490W_A, C2_05510C_A, C2_05600W_A, C2_05640W_A, C2_05750W_A, C2_05900W_A, C2_05910W_A, C2_05990C_A, C2_06320W_A, C2_06400C_A, C2_06410W_A, C2_06440C_A, C2_06990W_A, C2_07030C_A, C2_07180W_A, C2_07620W_A, C2_07680W_A,
C2_07760W_A, C2_07790C_A, C2_07840W_A, C2_08150W_A, C2_08350C_A, C2_08400C_A, C2_08660C_A, C2_08950W_A, C2_09070C_A, C2_09110C_A, C2_09420W_A, C2_09510C_A, C2_09540W_A, C2_09610W_A, C2_09880C_A, PPR7, C2_10160W_A, C2_10800W_A, C3_00120W_A, C3_00360W_A, C3_00640W_A, MNE1, C3_01520C_A, C3_01620W_A, C3_01970C_A,
C3_02030W_A, C3_02040C_A, C3_02070C_A, C3_02720W_A, C3_02750W_A, C3_02840W_A, C3_02850C_A, C3_03080W_A, C3_03110W_A, C3_03210W_A, C3_03440C_A, C3_03570C_A, C3_03690W_A, C3_04350C_A, C3_04510W_A, C3_04540C_A, C3_04730C_A, C3_04840C_A, C3_04870W_A, C3_05380W_A, C3_05800W_A, C3_05820W_A, C3_06240C_A, C3_06520C_A, IML3,
C3_07140C_A, C3_07240W_A, C3_07760C_A, C4_00190W_A, C4_00290C_A, C4_00530C_A, C4_00660W_A, C4_00800W_A, C4_00810C_A, C4_00850C_A, C4_00910C_A, C4_00920C_A, C4_01340W_A, C4_01500W_A, C4_01570C_A, C4_01600C_A, C4_01610C_A, C4_01620C_A, C4_01630C_A, C4_01780C_A, C4_01930C_A, C4_02170C_A, C4_02260C_A, C4_02650C_A, C4_03050C_A,
C4_03310C_A, C4_03710C_A, C4_03950C_A, C4_04240C_A, C4_04490C_A, C4_04520W_A, C4_05000W_A, C4_05230C_A, C4_05250W_A, C4_05790W_A, MZT1, C4_06140C_A, C4_06150C_A, C4_06180C_A, C4_06840W_A, C4_06850C_A, C4_06940C_A, C4_06960W_A, MNN46, C4_07040W_A, C4_07080C_A, C4_07140W_A, C4_07150W_A, C4_07160W_A, C4_07170C_A,
C4_07260W_A, C5_00100C_A, C5_00810C_A, C5_00920W_A, C5_01030W_A, C5_01220W_A, C5_01470C_A, C5_01710C_A, C5_01990W_A, C5_02110W_A, C5_02130W_A, C5_02590C_A, C5_02780W_A, C5_03170C_A, C5_03260C_A, C5_03430W_A, C5_03450W_A, C5_03470C_A, C5_03650C_A, C5_03710C_A, C5_03810C_A, C5_03930C_A, C5_03950W_A, C5_04030W_A, C5_04480C_A,
C5_04690C_A, C5_04790C_A, C5_04890C_A, C5_04910W_A, C5_04980W_A, C5_05240C_A, C5_05250C_A, RHT1, C6_00210W_A, C6_00520W_A, C6_00630W_A, C6_00730W_A, C6_00760W_A, C6_01040C_A, C6_01350W_A, C6_01450C_A, C6_01810W_A, C6_02090C_A, C6_02150C_A, C6_02160W_A, C6_02250W_A, C6_02280W_A, C6_02370C_A, C6_02430W_A, C6_02680W_A,
C6_02740W_A, C6_02970C_A, C6_03310W_A, C6_03380W_A, C6_03420W_A, C6_03880W_A, C6_03910C_A, C6_04100W_A, C6_04140C_A, C6_04190C_A, C6_04230W_A, C6_04240W_A, C6_04420W_A, C6_04510C_A, C6_04550C_A, C7_00230W_A, C7_00240W_A, C7_00330C_A, C7_00350C_A, C7_00430W_A, C7_00460W_A, C7_00630C_A, C7_00770W_A, C7_01260W_A, C7_01270C_A,
C7_01390W_A, C7_01430C_A, C7_01680C_A, C7_01950W_A, C7_02000C_A, C7_02140W_A, C7_02160W_A, C7_02260W_A, C7_02280W_A, C7_02360W_A, EPT1, C7_03140W_A, C7_03480W_A, C7_03850W_A, C7_04060W_A, C7_04240C_A, CAG1, CAN1, CAT8, CCC1, CCP1, CCW14, CDC37, CDC39, CDC4,
CDC5, CDC54, CDC6, CEK1, CFL11, CFL4, CFL5, CHK1, CHO1, CHR1, CIC1, CLA4, CLG1, CNS1, CPA1, CPA2, CPR6, CRZ2, CR_00290W_A, CR_00500C_A, VHR1, CR_00820C_A, CR_01130W_A, CR_01510C_A, ACU1,
CR_01710W_A, BIO3, CR_02120C_A, FRK1, CR_02270C_A, CR_02340W_A, CR_02440W_A, CR_03190C_A, CR_03480W_A, CR_03780C_A, CR_03840C_A, CR_03950W_A, CR_03960C_A, CR_04140W_A, CR_04270C_A, CR_04760C_A, CR_04820W_A, CR_04940W_A, CR_05140W_A, CR_05350W_A, CR_05370W_A, CR_05470C_A, CR_05580C_A, CR_05800C_A, CR_06190C_A,
CR_06200C_A, CR_06210C_A, CR_06220C_A, CR_06380C_A, CR_06500C_A, CR_06510W_A, CR_06580W_A, CR_06790C_A, CR_07110C_A, CR_07220C_A, CR_07310W_A, CR_07500W_A, CR_07540C_A, CR_07700W_A, CR_07740W_A, DBP6, CR_08080W_A, CR_08270W_A, CR_08280W_A, CR_08310C_A, CR_08330W_A, CR_08420W_A, CR_08440W_A, CR_08740W_A, CR_08830W_A,
CR_08900C_A, CR_08920W_A, CR_09050C_A, CR_09060W_A, CR_09070C_A, CR_09140C_A, CR_09810W_A, GNP2, CR_09940W_A, CR_10190C_A, CR_10380C_A, CR_10390W_A, CR_10460W_A, CR_10630W_A, CR_10640W_A, CR_10730C_A, CSA2, CSH1, CSK1, CSP37, CTN1, CTR1, CWC22, DAL7, DBF4,
DCC1, DCK1, DED1, DFG10, DIM1, DIT1, DLD1, DNA2, DOT4, DPM3, DPP3, DRE2, DUR35, EAP1, ECE1, ECM1, ECM17, ECM331, ECM42, EHD3, ENA21, ENP1, ERG25, ESC4, FAA2-3,
FAA21, FAR1, FAT1, FAV2, FGR18, FGR39, FGR46, FHL1, FMO2, FOX2, FRE10, FRE7, FRE9, FRP1, FRP2, FUM11, FYV5, GAP2, GCN4, GDH3, GEA2, GIN1, GIN4, GIT3, GIT4,
GLG2, GLT1, GLX3, GPA2, GPX1, GSC1, GST2, GST3, GTT13, GUT1, HAC1, HAL22, HAP43, HCA4, HCH1, HCM1, HEM3, HGT12, HGT14, HGT18, HGT5, HHF22, HIS3, HMX1, HNM1,
HNM4, HPD1, HSP104, HSP12, HSP21, HSP60, HSP70, HSP78, HST3, HST6, HSX11, HWP1, HXT5, HYR1, ICL1, IDI1, IFA4, IFD3, IFF11, IFF4, IFG3, IFR1, ILV2, ILV6, IME2,
IPK1, IRO1, ISU1, ISW2, ITR1, ITS1, JEN2, KAR3, KAR4, KIP1, KIP2, KRE1, KRR1, KTI11, KTI12, LAC1, LDG3, LIP3, LMO1, LRG1, LYS22, MAC1, MAK16, MAL2, MAS2,
MCD1, MCM2, MCM3, MCM6, MCR1, MCT1, MDJ1, MDL2, MDR1, MET10, MET28, MET3, MLS1, MNT2, MPS1, MRR1, MRV8, MSB1, MSH2, MSH6, MSS51, MTG1, MTO1, MUP1, NAB3,
NCE103, NCS2, NDH51, NOG2, NOP14, NOP15, NOP8, OGG1, OP4, OPT2, OPT5, OPT6, OPY2, ORC4, OYE32, PCL2, PDX1, PEA2, PEL1, PGA13, PGA17, PGA18, PGA22, PGA23, PGA26,
PGA27, PGA31, PGA42, PGA46, PGA56, PGA60, PGA7, PHM7, PHO100, PHO112, PHO89, PHR1, PMI1, POL5, POP3, POX18, PRP45, PRS, PRT1, PRY1, PTK2, PTP3, PUT1, PUT2, PUT4,
PZF1, QDR2, RAD52, RBR1, RBT1, RBT4, RBT5, RDN5, REI1, RGS2, RHD2, RLM1, RNH35, RNR3, RPB8, RPL23A, RPP1, RPR1, RPR2, RPS5, RRN11, RRN3, RRP15, RRP8, RSM22,
RTG3, SAC7, SAP10, SAP5, SAP98, SAS10, SAS2, SCR1, SCW4, SEF1, SEN2, SEO1, SET2, SET6, SGD1, SHE3, SIS1, SIW14, SKN1, SLU7, SMC1, SNM1, SNO1, SNR52, SNR6,
SNT1, SOD3, SOD4, SOD5, SOK1, SPC98, SPE2, SPO22, SPR28, SRD1, SRP40, SRR1, SSA2, SSD1, SSK1, STE13, STE3, STE50, STI1, STN1, STT4, SUL2, TBF1, TEC1, TIP20,
TLO34, TOP1, TPO4, TRM1, TRM12, TRM2, TRP3, TRP4, TRX2, TRY6, TSA1, UBI4, UBP1, UGA11, UME7, URA3, UTP21, UTP22, WOR1, YDJ1, YHB5, YKU80, YTM1, YVC1, ZCF25,
ZCF3, ZCF31, ZCF35, ZRT101, tA(AGC)1, tA(AGC)3, tA(AGC)4, tA(AGC)5, tA(AGC)7, tA(UGC)1, tA(UGC)2, tC(GCA)1, tC(GCA)2, tD(GUC)4, tD(GUC)5, tD(GUC)6, tD(GUC)7, tE(UUC)1, tE(UUC)2, tE(UUC)3, tE(UUC)4, tE(UUC)5, tE(UUC)6, tF(GAA)1, tF(GAA)2,
tF(GAA)3, tF(GAA)5, tG(CCC)1, tG(GCC)1, tG(GCC)2, tG(GCC)3, tG(GCC)4, tG(GCC)5, tG(GCC)6, tG(UCC)1, tG(UCC)2, tH(GUG)1, tH(GUG)3, tI(AAU)1, tI(AAU)2, tI(AAU)3, tI(AAU)4, tI(AAU)5, tI(UAU)1, tK(CUU)1, tK(CUU)2, tK(UUU)1, tK(UUU)2, tK(UUU)3, tK(UUU)4,
tK(UUU)5, tL(AAG)1, tL(AAG)2, tL(CAA)1, tL(CAA)2, tL(CAA)3, tL(CAA)4, tL(CAA)5, tL(CAA)6, tL(UAA)1, tL(UAA)2, tL(UAA)3, tL(UAA)4, tL(UAA)5, tM(CAU)1, tM(CAU)2, tM(CAU)3, tN(GUU)1, tN(GUU)2, tN(GUU)3, tN(GUU)4, tP(AGG)1, tP(UGG)1, tP(UGG)2, tP(UGG)3,
tP(UGG)4, tP(UGG)5, tQ(CUG)1, tQ(UUG)1, tQ(UUG)3, tQ(UUG)4, tQ(UUG)5, tR(ACG)1, tR(ACG)2, tR(CCG)1, tR(CCU)1, tR(UCU)1, tR(UCU)2, tR(UCU)3, tR(UCU)4, tR(UCU)5, tS(AGA)1, tS(AGA)2, tS(AGA)3, tS(AGA)4, tS(CAG)1, tS(CGA)1, tS(GCU)1, tS(GCU)2, tS(UGA)1,
tS(UGA)3, tT(AGU)1, tT(AGU)6, tT(CGU)1, tT(UGU)1, tT(UGU)2, tV(AAC)1, tV(AAC)2, tV(AAC)3, tV(AAC)4, tV(AAC)5, tV(AAC)6, tV(UAC)1, tW(CCA)1, tW(CCA)2, tY(GUA)1, tY(GUA)2, tY(GUA)3, tY(GUA)4

RNA-seq analysis - WT vs TF Deletion (indirect evidence; PMID 37075064). Strain SN425. Condition: Overnight cultures (YPD medium with shaking at 200 rpm at 30 ˚C) were diluted to OD600 = 0.2 and grown in 20 ml of YPD (1% yeast extract, 2% peptone, 2% glucose, 80 μg/ml uridine) at 37 °C (200 rpm) to log phase (OD600 = 1), then treated with DMSO (0.06%) for 30 min. Transcription factor gene deletion; colony x. Genes negatively regulated (802):
ACC1, ACF2, ALA1, ALG11, ALS1, ALS3, ANB1, AOX1, ARD, ARG3, ARG5,6, ARO80, ARO9, ARP4, ASH2, ASR1, ASR2, ATO1, ATP14, ATP8, AXL2, AYR2, BEM2, BGL2, BIO32,
BMS1, BMT1, BMT3, BMT7, BRG1, BUD21, BUD22, BUD23, C1_00270W_A, C1_00540C_A, C1_01160C_A, HOT1, C1_01510W_A, C1_01630W_A, C1_02090C_A, C1_02160W_A, C1_02450C_A, MNN43, C1_02690C_A, TCB3, C1_03720C_A, C1_03910C_A, C1_03940W_A, IFD1, C1_04040C_A,
C1_04350C_A, C1_04470C_A, C1_04620W_A, C1_04710C_A, C1_05180C_A, C1_05360C_A, C1_05920W_A, C1_06000W_A, C1_06300W_A, C1_06340W_A, C1_06540C_A, C1_06660W_A, C1_06800W_A, C1_06920C_A, C1_07090C_A, C1_07790C_A, C1_07950C_A, C1_07960W_A, C1_08390C_A, C1_08770W_A, C1_08900W_A, C1_08960W_A, C1_09040C_A, C1_09280W_A, C1_09330W_A,
C1_09710C_A, C1_10060C_A, C1_10240C_A, C1_10250C_A, C1_10440W_A, C1_10950C_A, C1_10970W_A, C1_11000C_A, C1_11140W_A, C1_11200W_A, C1_11410C_A, C1_11560C_A, C1_11770C_A, C1_12440W_A, C1_12630C_A, C1_12680W_A, C1_12980W_A, C1_13000W_A, C1_13040C_A, C1_13100W_A, C1_13720W_A, C1_13750C_A, C1_13810W_A, C1_13820C_A, C1_14060W_A,
C1_14160W_A, C1_14550C_A, CIS301, C2_00180C_A, C2_00400C_A, C2_00410C_A, C2_00620C_A, C2_01050W_A, NRI1, C2_01450C_A, C2_01630W_A, C2_01750C_A, C2_01930C_A, C2_02080W_A, C2_02120W_A, C2_02390W_A, C2_02540W_A, C2_02710C_A, C2_03000C_A, C2_03110W_A, C2_03360W_A, C2_04120C_A, C2_04330C_A, C2_04570W_A, C2_04820W_A,
C2_05160C_A, C2_05300C_A, C2_05420C_A, C2_05490W_A, C2_05580W_A, C2_05600W_A, C2_05750W_A, C2_05840W_A, C2_05910W_A, C2_06320W_A, C2_06410W_A, C2_06440C_A, C2_06480W_A, C2_06530W_A, C2_06650C_A, C2_06660W_A, C2_06850W_A, C2_06930C_A, C2_06990W_A, C2_07180W_A, C2_07360W_A, C2_07720C_A, C2_07770C_A, C2_07790C_A, C2_08090W_A,
C2_08180C_A, C2_08330W_A, C2_08450W_A, C2_09050C_A, C2_09500W_A, C2_09510C_A, C2_09660W_A, C2_09820W_A, C2_09880C_A, PPR7, C3_00030C_A, C3_00360W_A, MNE1, C3_01430W_A, C3_01520C_A, C3_01560W_A, C3_02020W_A, C3_02040C_A, C3_02190C_A, C3_02250C_A, C3_02350W_A, C3_02670W_A, NSG2, C3_02850C_A, C3_03210W_A,
C3_03410C_A, C3_03440C_A, C3_03690W_A, C3_04510W_A, C3_04750W_A, C3_04840C_A, C3_05280C_A, C3_05380W_A, C3_05800W_A, C3_06370C_A, C3_06390W_A, C3_06400C_A, C3_06410C_A, C3_06420C_A, C3_06760W_A, C3_07100C_A, C3_07240W_A, C3_07290W_A, C3_07370W_A, C3_07550C_A, C3_07650C_A, RAD4, C3_07800C_A, C4_00080C_A, C4_00490W_A,
C4_00690C_A, C4_00800W_A, C4_00810C_A, C4_01220C_A, C4_01230C_A, C4_01340W_A, C4_01500W_A, C4_01610C_A, C4_01620C_A, C4_01630C_A, C4_01930C_A, C4_02260C_A, C4_02580W_A, C4_02650C_A, C4_02680C_A, C4_02720C_A, C4_02740W_A, C4_02820W_A, C4_03170W_A, C4_03460C_A, C4_03530W_A, C4_03830W_A, C4_04240C_A, C4_04380C_A, C4_04520W_A,
C4_04760C_A, C4_04810C_A, C4_05230C_A, C4_05250W_A, C4_05810W_A, MZT1, C4_06150C_A, C4_06210C_A, C4_06420W_A, C4_06430C_A, C4_07080C_A, C4_07140W_A, C4_07150W_A, C4_07160W_A, C5_00100C_A, C5_00310C_A, C5_01030W_A, C5_01160C_A, C5_01560C_A, C5_02040W_A, C5_02070C_A, C5_02110W_A, C5_02590C_A, C5_02620C_A, C5_03260C_A,
C5_03430W_A, C5_03710C_A, C5_03810C_A, C5_03850W_A, C5_03920C_A, C5_03930C_A, C5_03980W_A, C5_04030W_A, C5_04470C_A, C5_04840C_A, C5_04900C_A, C5_04910W_A, C5_04980W_A, C6_00090W_A, RHT1, C6_00170C_A, NUO3, C6_00250W_A, C6_00260W_A, OCT1, C6_00380C_A, C6_00400C_A, C6_00520W_A, SME1, C6_00540W_A,
C6_00550W_A, C6_00560W_A, C6_00630W_A, C6_00640C_A, C6_00660C_A, C6_00680C_A, C6_00690W_A, C6_00730W_A, C6_00760W_A, C6_00800C_A, C6_00930C_A, C6_01040C_A, C6_01080C_A, C6_01330C_A, C6_01350W_A, C6_01450C_A, C6_01550C_A, C6_01590W_A, C6_01620W_A, C6_01850W_A, C6_01890C_A, C6_01950C_A, C6_01980C_A, C6_02030C_A, C6_02090C_A,
C6_02140W_A, C6_02150C_A, C6_02160W_A, C6_02190C_A, C6_02210W_A, C6_02230W_A, C6_02250W_A, C6_02280W_A, C6_02290C_A, C6_02350C_A, C6_02370C_A, C6_02390W_A, C6_02410W_A, C6_02430W_A, C6_02460C_A, C6_02480W_A, C6_02490C_A, C6_02560W_A, C6_02580W_A, C6_02640C_A, C6_02650C_A, C6_02810C_A, C6_02900C_A, C6_02960W_A, C6_02970C_A,
C6_03110C_A, C6_03130W_A, EMF1, C6_03210C_A, C6_03220W_A, C6_03240W_A, C6_03260W_A, C6_03310W_A, C6_03320W_A, C6_03380W_A, C6_03430C_A, C6_03440W_A, C6_03460W_A, C6_03540W_A, C6_03620C_A, C6_03730C_A, C6_03800C_A, C6_03820C_A, C6_03880W_A, C6_03910C_A, C6_03950C_A, C6_03960W_A, C6_04080W_A, C6_04100W_A, C6_04120C_A,
C6_04190C_A, C6_04230W_A, C6_04240W_A, C6_04250W_A, C6_04260C_A, C6_04290W_A, C6_04340W_A, C6_04400W_A, C6_04420W_A, C6_04450W_A, C6_04510C_A, C6_04550C_A, C7_00230W_A, C7_00330C_A, C7_00430W_A, C7_00630C_A, GDA100, C7_01210C_A, C7_01260W_A, C7_01270C_A, C7_01350C_A, C7_01430C_A, SPC72, C7_01680C_A, C7_01950W_A,
C7_02160W_A, C7_03140W_A, C7_03270W_A, C7_03480W_A, C7_03500W_A, C7_03590C_A, SDD3, C7_03620C_A, C7_03850W_A, CAS5, CCC1, CCN1, CCW14, CDC12, CDC39, CDC4, CDC50, CDC6, CFL11, CHC1, CHK1, CHR1, CHS7, CIC1, CIP1,
CLA4, CLN3, CNS1, COQ3, CRH11, CR_00290W_A, CR_00310C_A, CR_00460C_A, CR_00670C_A, CR_00820C_A, CR_01020C_A, CR_01340W_A, CR_01410C_A, CR_01420W_A, CR_01710W_A, CR_02030C_A, FRK1, CR_02320W_A, CR_02420W_A, CR_03360W_A, CR_03580C_A, CR_03840C_A, CR_03940W_A, CR_03950W_A, CR_03980W_A,
CR_04110W_A, CR_04160C_A, CR_04680C_A, CR_04750W_A, CR_04760C_A, CR_04820W_A, CR_05370W_A, CR_05470C_A, CR_06190C_A, CR_06330C_A, CR_06500C_A, CR_06510W_A, CR_06580W_A, CR_06790C_A, CR_06840W_A, CR_07030C_A, CR_07080W_A, CR_07220C_A, CR_07310W_A, FUN30, CR_07740W_A, DBP6, CR_08450C_A, CR_08470W_A, CR_08900C_A,
CR_08920W_A, CR_08940W_A, CR_09060W_A, CR_09070C_A, CR_09110C_A, CR_09140C_A, STU2, CR_09530C_A, CR_09740W_A, CR_09800C_A, GNP2, CR_10140W_A, CR_10460W_A, CR_10470C_A, CR_10640W_A, CR_10730C_A, CSH1, CSP37, CTA26, CTA8, CTN1, CTR1, CZF1, DBF4, DBP2,
DBP7, DBP8, DBR1, DCK1, DDR48, DEF1, DEM1, DIM1, DIP2, DNA2, DOT4, DPM2, DPP3, DRS1, DUR4, ECE1, ECM1, ECM17, ECM331, ECM42, ELF1, ELP3, ENA21, ENP1, ENP2,
ERG25, ERG4, EXG2, EXO84, FAA4, FAD3, FAS2, FAT1, FAV2, FESUR1, FET34, FGR47, FHL1, FLO8, FRE10, FRE30, FRE7, FRP1, FRP2, FTH2, FTR2, FYV5, GAC2, GAL10, GCD7,
GDB1, GIN1, GIN4, GLC3, GLE1, GLG2, GLT1, GLX3, GPA2, GPX1, GST2, GTT11, GUT1, HAC1, HAL22, HAP41, HBR1, HBR2, HBR3, HCA4, HCM1, HET1, HGC1, HGT1, HGT14,
HGT18, HIS3, HMX1, HPA2, HPD1, HSP12, HSP21, HWP1, HXK1, HXT5, HYR1, IDP2, IFA21, IFA4, IFG3, IFM1, IHD1, IHD2, IME2, IMP4, IPK1, IRO1, ISA1, ISU1, ISW2,
ISY1, ITS1, JIP5, KAR4, KIP4, KRE1, KRR1, KTI12, LAC1, LAG1, LAS1, LMO1, LTV1, LYS14, MAC1, MAK16, MAK5, MAL2, MCD1, MCM3, MCR1, MDL2, MDR1, MET10, MET3,
MNN45, MNR2, MOB1, MRP7, MRP8, MRR1, MRT4, MSH2, MSH6, MSS116, MSU1, MTG1, MTG2, MTO1, NAB3, NAG1, NAG6, NAM2, NCE103, NCS2, NDT80, NMA111, NMD3, NOC2, NOC4,
NOG1, NOG2, NOP13, NOP14, NOP15, NOP4, NOP5, NOP6, NOP8, NSA1, NSA2, NUP60, NUP82, OGG1, OPT8, OPY2, OYE32, PAD1, PBP2, PCK1, PEA2, PEL1, PEP3, PGA15, PGA23,
PGA27, PGA54, PGA56, PGA7, PHO89, PHR1, PIN3, PLB5, PLD1, POL5, POL93, POP2, POP3, POP4, PRC2, PRN4, PRP3, PRP45, PRP5, PST1, PTK2, PTP3, PUT1, PWP1, PZF1,
QDR2, RAD18, RBR1, RBT1, RBT5, RCL1, RCT1, RDN58, REI1, RGS2, RHD2, RHO2, RLI1, RLM1, RLP24, RMP1, RMS1, RNR3, RPA12, RPA190, RPA34, RPC53, RPF1, RPF2, RPL7,
RPO41, RPP1, RPR1, RRN11, RRN3, RRP15, RRP8, RSM22, RTG3, RVS167, SAC7, SAP10, SAP5, SAP6, SAS10, SCR1, SDA1, SEC27, SEC8, SEF1, SEN1, SEN2, SEO1, SFC1, SFL2,
SGD1, SHE3, SKI8, SKN1, KER1, SLN1, SMC1, SNF4, SNO1, SNQ2, SNR52, SOD2, SOD3, SOD4, SOD5, SOU1, SPB1, SPB4, SPE2, SRO77, SRP40, SRR1, SSD1, SSK1, STE4,
STP4, STT4, SUN41, SVF1, SWD3, TBF1, TEC1, TEL1, TIF3, TLO1, TLO13, TLO34, TLO5, TLO9, TOP1, TRA1, TRM1, TRM2, TSM1, TSR1, TUB1, UBP1, UBR1, UGA4, UME6,
URA3, UTP13, UTP18, UTP20, UTP21, UTP22, VPS51, VRG4, WOR3, WSC2, XUT1, YHM1, YKU80, YMX6, YOX1, YTM1, YVC1, YVH1, ZCF1, ZCF35, ZFU2, tE(UUC)3, tL(UAA)4, tP(AGG)1, tV(AAC)5,
tV(AAC)6, tV(UAC)1

RNA-seq analysis - WT vs TF Deletion (indirect evidence; PMID 37075064). Strain SN425. Condition: Overnight cultures (YPD medium with shaking at 200 rpm at 30 ˚C) were diluted to OD600 = 0.2 and grown in 20 ml of YPD (1% yeast extract, 2% peptone, 2% glucose, 80 μg/ml uridine) at 37 °C (200 rpm) to log phase (OD600 = 1), then treated with DMSO (0.06%) for 30 min. Transcription factor gene deletion; colony y. Genes negatively regulated (1217):
ACC1, ACF2, ACH1, ADO1, ALA1, ALD5, ALG11, ALG2, ALI1, ALR1, ALS1, ALS3, ANB1, APN2, ARD, ARG1, ARG11, ARG3, ARG5,6, ARO7, ARO80, ARO9, ARP4, ARX1, ASH2,
ASR1, ASR2, ATO1, ATP8, AXL2, AYR2, BAS1, BEM2, BET2, BMS1, BMT1, BMT3, BNI1, BRG1, BUD14, BUD21, BUD22, BUD23, C1_00270W_A, C1_00310W_A, C1_00410C_A, C1_00540C_A, C1_00570C_A, C1_01010W_A, C1_01160C_A,
HOT1, C1_01490W_A, C1_01510W_A, C1_01680C_A, C1_01820C_A, C1_02090C_A, C1_02160W_A, C1_02240W_A, C1_02370C_A, C1_02450C_A, PMP5, TCB3, C1_03150C_A, C1_03260W_A, C1_03720C_A, C1_03830C_A, C1_03840W_A, C1_03910C_A, NUE2, IFD1, C1_04040C_A, C1_04120C_A, C1_04200C_A, C1_04350C_A, C1_04470C_A,
C1_04510W_A, C1_04530C_A, C1_04620W_A, C1_04710C_A, C1_04720W_A, C1_04970W_A, C1_05180C_A, C1_05210C_A, C1_05270C_A, C1_05360C_A, C1_05550C_A, C1_05750C_A, C1_05920W_A, C1_06000W_A, C1_06190C_A, C1_06340W_A, C1_06510C_A, C1_06540C_A, C1_06660W_A, C1_06760C_A, C1_06800W_A, C1_06820W_A, C1_06920C_A, C1_07090C_A, C1_07130C_A,
C1_07790C_A, C1_07950C_A, C1_07960W_A, NUO4, OSH2, C1_08390C_A, C1_08710W_A, C1_08900W_A, C1_08960W_A, C1_08970W_A, C1_09040C_A, C1_09220W_A, C1_09280W_A, C1_09330W_A, C1_09340C_A, C1_09430W_A, C1_09560C_A, C1_09710C_A, C1_09750W_A, C1_09910C_A, C1_10060C_A, C1_10130W_A, C1_10240C_A, C1_10250C_A, C1_10440W_A,
C1_10620W_A, TCB1, C1_10880W_A, C1_10890C_A, C1_10950C_A, C1_10970W_A, C1_10980W_A, C1_11000C_A, C1_11110C_A, C1_11140W_A, C1_11200W_A, C1_11280W_A, C1_11410C_A, C1_11430W_A, C1_11560C_A, C1_11610C_A, C1_11730W_A, C1_11770C_A, C1_11900C_A, C1_12440W_A, C1_12570C_A, C1_12630C_A, C1_12670C_A, C1_12680W_A, C1_12910W_A,
C1_12980W_A, C1_13000W_A, C1_13040C_A, C1_13100W_A, C1_13130C_A, C1_13370W_A, C1_13380W_A, C1_13500C_A, C1_13720W_A, C1_13810W_A, C1_13820C_A, C1_14060W_A, C1_14080W_A, C1_14160W_A, C1_14170W_A, C2_00180C_A, C2_00350W_A, C2_00400C_A, C2_00410C_A, C2_00620C_A, C2_01050W_A, NRI1, C2_01420C_A, C2_01450C_A, C2_01510C_A,
C2_01630W_A, C2_01750C_A, C2_02050C_A, C2_02080W_A, C2_02120W_A, C2_02150C_A, ZRC1, C2_02410W_A, C2_02540W_A, C2_02710C_A, C2_02820C_A, C2_03000C_A, C2_03020C_A, C2_03110W_A, C2_03210W_A, C2_03360W_A, C2_03560C_A, C2_04000C_A, C2_04080W_A, C2_04120C_A, C2_04180C_A, C2_04330C_A, C2_04570W_A, C2_04790C_A, C2_04820W_A,
C2_05160C_A, C2_05300C_A, C2_05420C_A, C2_05490W_A, C2_05580W_A, C2_05600W_A, C2_05670C_A, C2_05750W_A, C2_05840W_A, C2_05850C_A, C2_05910W_A, C2_05980C_A, C2_06320W_A, C2_06400C_A, C2_06410W_A, C2_06440C_A, C2_06480W_A, C2_06530W_A, C2_06650C_A, C2_06660W_A, C2_06850W_A, C2_06930C_A, C2_07030C_A, C2_07180W_A, C2_07360W_A,
C2_07550W_A, C2_07720C_A, C2_07790C_A, C2_08030W_A, C2_08090W_A, C2_08180C_A, C2_08450W_A, C2_09050C_A, C2_09160W_A, PPR11, C2_09500W_A, C2_09510C_A, C2_09570C_A, C2_09610W_A, C2_09660W_A, C2_09820W_A, C2_09880C_A, PPR7, C2_10800W_A, C3_00030C_A, C3_00360W_A, C3_00570C_A, C3_00660W_A, EIS1, C3_00890C_A,
C3_01100W_A, MNE1, C3_01150C_A, C3_01170W_A, C3_01310W_A, C3_01430W_A, C3_01520C_A, C3_01560W_A, C3_01800C_A, PAL1, C3_02020W_A, C3_02030W_A, C3_02040C_A, C3_02190C_A, C3_02350W_A, C3_02630C_A, C3_02670W_A, C3_02760C_A, NSG2, C3_02840W_A, C3_02850C_A, C3_03110W_A, C3_03410C_A, C3_03440C_A, C3_03460C_A,
C3_03570C_A, C3_03690W_A, C3_04510W_A, C3_04840C_A, C3_05160C_A, C3_05280C_A, C3_05380W_A, C3_05460W_A, C3_06150W_A, C3_06160C_A, C3_06240C_A, C3_06370C_A, C3_06390W_A, C3_06400C_A, C3_06410C_A, C3_06420C_A, C3_06740W_A, C3_06760W_A, C3_06830C_A, C3_07070C_A, C3_07100C_A, C3_07290W_A, C3_07370W_A, C3_07390C_A, EVP1,
C3_07550C_A, C3_07600W_A, C3_07650C_A, RAD4, C3_07670W_A, C3_07800C_A, C4_00080C_A, C4_00490W_A, C4_00660W_A, C4_00690C_A, C4_00800W_A, C4_00810C_A, C4_00940W_A, C4_01220C_A, C4_01230C_A, C4_01310W_A, C4_01340W_A, C4_01420W_A, C4_01500W_A, C4_01580C_A, C4_01610C_A, C4_01620C_A, C4_01630C_A, C4_01640C_A, C4_01650C_A,
C4_01860C_A, C4_01930C_A, C4_02090C_A, C4_02170C_A, C4_02260C_A, C4_02580W_A, C4_02620C_A, C4_02680C_A, C4_02740W_A, C4_02780W_A, C4_02820W_A, C4_02930W_A, C4_03080W_A, C4_03140C_A, C4_03170W_A, C4_03530W_A, C4_03830W_A, C4_03850W_A, C4_04240C_A, C4_04250W_A, C4_04380C_A, C4_04490C_A, C4_04520W_A, C4_04760C_A, C4_04810C_A,
C4_05010W_A, C4_05180C_A, C4_05230C_A, C4_05250W_A, C4_05260W_A, C4_05330C_A, SEG1, C4_05650W_A, C4_05810W_A, MZT1, C4_06210C_A, C4_06420W_A, C4_06430C_A, CCJ1, C4_07080C_A, BRR2, C4_07140W_A, C4_07150W_A, C4_07160W_A, C5_00100C_A, C5_00310C_A, C5_01560C_A, C5_01610W_A, C5_01730W_A, C5_02010C_A,
C5_02040W_A, C5_02070C_A, C5_02110W_A, C5_02190C_A, OPY1, SRG1, BUD32, C5_02590C_A, C5_02620C_A, SNU66, C5_03150W_A, C5_03170C_A, C5_03260C_A, C5_03430W_A, C5_03450W_A, C5_03550W_A, C5_03710C_A, C5_03810C_A, C5_03850W_A, C5_03920C_A, C5_03930C_A, C5_03950W_A, C5_03980W_A, C5_04030W_A, C5_04120C_A,
C5_04320C_A, C5_04470C_A, C5_04840C_A, C5_04900C_A, C5_04910W_A, C5_04980W_A, C5_04990W_A, C5_05350W_A, C6_00080C_A, C6_00090W_A, RHT1, C6_00170C_A, C6_00190W_A, NUO3, C6_00210W_A, C6_00250W_A, C6_00260W_A, C6_00270W_A, OCT1, C6_00360C_A, C6_00400C_A, C6_00490W_A, C6_00500C_A, C6_00520W_A, SME1,
C6_00540W_A, C6_00550W_A, C6_00560W_A, C6_00630W_A, C6_00640C_A, C6_00660C_A, C6_00680C_A, C6_00690W_A, C6_00730W_A, C6_00760W_A, C6_00770C_A, C6_00800C_A, AIP5, C6_00930C_A, C6_01040C_A, C6_01050W_A, C6_01080C_A, C6_01220C_A, C6_01330C_A, C6_01350W_A, C6_01450C_A, C6_01460C_A, C6_01550C_A, C6_01590W_A, C6_01620W_A,
GBU1, C6_01850W_A, C6_01880W_A, C6_01890C_A, C6_01950C_A, C6_01980C_A, C6_02030C_A, C6_02090C_A, C6_02140W_A, C6_02150C_A, C6_02160W_A, C6_02190C_A, C6_02210W_A, C6_02230W_A, C6_02250W_A, C6_02280W_A, C6_02290C_A, C6_02330W_A, C6_02350C_A, C6_02370C_A, C6_02390W_A, C6_02410W_A, C6_02430W_A, C6_02460C_A, C6_02470W_A,
C6_02480W_A, C6_02490C_A, C6_02530C_A, C6_02560W_A, C6_02580W_A, VPS9, C6_02640C_A, C6_02650C_A, C6_02720C_A, C6_02800W_A, C6_02810C_A, C6_02880W_A, C6_02900C_A, C6_02960W_A, C6_02970C_A, C6_03040C_A, C6_03110C_A, C6_03130W_A, EMF1, C6_03210C_A, C6_03220W_A, C6_03260W_A, C6_03300C_A, C6_03310W_A, C6_03320W_A,
C6_03380W_A, C6_03390W_A, C6_03430C_A, C6_03440W_A, C6_03460W_A, C6_03540W_A, C6_03620C_A, C6_03730C_A, C6_03740W_A, C6_03800C_A, PHO80, C6_03820C_A, C6_03880W_A, C6_03910C_A, C6_03950C_A, C6_03960W_A, C6_04080W_A, C6_04100W_A, C6_04120C_A, C6_04140C_A, C6_04180W_A, C6_04190C_A, C6_04230W_A, C6_04240W_A, C6_04260C_A,
C6_04280W_A, C6_04290W_A, C6_04320C_A, C6_04340W_A, C6_04370W_A, C6_04400W_A, C6_04420W_A, C6_04450W_A, C6_04510C_A, C6_04550C_A, C7_00230W_A, C7_00240W_A, C7_00330C_A, C7_00410C_A, C7_00430W_A, C7_00630C_A, C7_00780W_A, GDA100, C7_01010W_A, C7_01020C_A, C7_01030C_A, C7_01210C_A, C7_01260W_A, C7_01270C_A, C7_01320W_A,
C7_01350C_A, C7_01390W_A, C7_01430C_A, SPC72, C7_01680C_A, C7_01880C_A, C7_01950W_A, C7_02160W_A, C7_02340C_A, C7_02460C_A, C7_03140W_A, C7_03210W_A, C7_03270W_A, C7_03400C_A, C7_03480W_A, C7_03500W_A, SDD3, C7_03620C_A, C7_03800W_A, C7_03850W_A, C7_04200C_A, CAS4, CAS5, CAT1, CBR1,
CCC1, CCC2, CCN1, CCW14, CDC10, CDC12, CDC13, CDC14, CDC28, CDC3, CDC37, CDC39, CDC4, CDC5, CDC50, CDC54, CDC6, CDL1, CEF1, CFL11, CFL2, CHC1, CHK1, CHR1, CHS3,
CHS4, CHS7, CHT1, CIC1, CKB2, CLA4, CLN3, CMP1, CNS1, COQ3, CPA2, CPH1, CRH11, CRL1, CR_00290W_A, CR_00310C_A, CR_00460C_A, CR_00670C_A, CR_00820C_A, CR_00910W_A, CR_01020C_A, PRP40, CR_01320C_A, CR_01340W_A, CR_01370C_A,
CR_01410C_A, CR_01420W_A, GPI15, CR_01570W_A, CR_01600C_A, CR_01710W_A, CR_01780W_A, CR_02030C_A, FRK1, CR_02320W_A, CR_02420W_A, CR_02430C_A, CR_02620C_A, CR_02880W_A, CR_03190C_A, CR_03200C_A, CR_03360W_A, CR_03560W_A, CR_03580C_A, CR_03940W_A, CR_03950W_A, CR_03980W_A, CR_04110W_A, CR_04160C_A, CR_04170W_A,
CR_04270C_A, CR_04680C_A, CR_04750W_A, CR_04760C_A, CR_04820W_A, CR_05140W_A, CR_05370W_A, CR_06190C_A, CR_06330C_A, CR_06450W_A, CR_06500C_A, CR_06510W_A, CR_06580W_A, CR_06680C_A, CR_06790C_A, CR_06840W_A, CR_06970C_A, CR_07030C_A, CR_07080W_A, CR_07220C_A, CR_07310W_A, CR_07320C_A, FUN30, CR_07670W_A, CR_07740W_A,
DBP6, CR_08080W_A, CR_08450C_A, CR_08500W_A, CR_08520C_A, CR_08830W_A, CR_08900C_A, CR_08920W_A, CR_08940W_A, CR_09060W_A, CR_09070C_A, CR_09100C_A, CR_09110C_A, CR_09140C_A, CR_09510C_A, STU2, CR_09530C_A, CR_09740W_A, CR_09800C_A, GNP2, CR_09940W_A, CR_10120C_A, CR_10140W_A, CR_10170C_A, CR_10190C_A,
CR_10260W_A, CR_10410C_A, CR_10460W_A, CR_10470C_A, CR_10640W_A, CR_10730C_A, CSH1, CSI2, CSP37, CST5, CTA1, CTA2, CTA24, CTA26, CTA8, CTN1, CTR1, CWH8, CYT2, CZF1, DBF4, DBP2, DBP7, DBP8, DBR1,
DCK1, DDR48, DEF1, DEM1, DIM1, DIP2, DJP1, DLD1, DNA2, DOT4, DOT6, DPM1, DPM2, DPP3, DRS1, DUR4, ECE1, ECM1, ECM17, ECM331, ECM42, ELF1, ELP3, ENA21, ENP1,
ENP2, ERB1, ERG10, ERG25, ERG4, EXG2, EXO84, FAA21, FAA4, FAD3, FAS2, FAT1, FCY23, FESUR1, FET34, FGR46, FGR47, FHL1, FLC1, FLO8, FLU1, FMP27, FMT1, FRE10, FRE30,
FRE7, FRP1, FRP2, FTH2, FTR1, FTR2, FUM11, FYV5, GAC2, GAL10, GAP4, GCD7, GCV1, GDA1, GDB1, GDE1, GIN1, GIN4, GIR2, GLC3, GLE1, GLE2, GLG2, GLT1, GLX3,
GPA2, GPX1, GPX2, GRF10, GSC1, GST2, GTT11, GTT13, GUP1, GUT1, GWT1, GYP2, HAC1, HAL22, HAP41, HAP5, HAS1, HAT2, HBR1, HBR2, HBR3, HCA4, HCH1, HCM1, HEM3,
HET1, HFL2, HGC1, HGT1, HGT14, HGT18, HHO1, HIS3, HMX1, HOC1, HPA2, HPD1, HRR25, HSP104, HSP12, HSP21, HSP60, HSP78, HST3, HST7, HUT1, HWP1, HXK1, HXT5, HYR1,
ICL1, IDI1, IDP2, IFA21, IFA4, IFG3, IFH1, IFM1, IHD1, IHD2, ILS1, IME2, IMP4, IPK1, IPL1, IRO1, ISA1, ISU1, ISW2, ISY1, ITS1, JIP5, KAR4, KAR9, KEX2,
KGD2, KIN3, KIP4, KRE1, KRR1, KTI12, LAB5, LAC1, LAG1, LEU3, LRG1, LTV1, MAC1, MAK16, MAK5, MAL2, MCD1, MCD4, MCM2, MCM3, MCR1, MDL2, MDM10, MDR1, MEA1,
MET10, MET3, MLS1, MNN11, MNN45, MNR2, MOB1, MP65, MPP10, C5_01700W_A, MRE11, MRP7, MRP8, MRR1, MRT4, MSH2, MSH6, MSS116, MSS4, MSU1, MTG1, MTG2, MTLA1, MTM1, MTO1,
MUP1, MXR1, MYO1, MYO2, NAB3, NAG1, NAG4, NAG6, NAM2, NAN1, NAR1, NCS2, NDH51, NMA111, NMD3, NMT1, NOC2, NOC4, NOG1, NOG2, NOP13, NOP14, NOP15, NOP4, NOP5,
NOP6, NOP8, NRM1, NSA1, NSA2, NUO1, NUP60, NUP82, NUP84, OCH1, OGG1, OPT8, OPY2, OYE2, OYE32, PAD1, PAM18, PBP2, PBS2, PCK1, PDX1, PEA2, PEL1, PEP3, PES1,
PET127, PEX17, PGA1, PGA23, PGA46, PGA54, PGA56, PGA7, PHM7, PHO23, PHO86, PHO89, PHR1, PHR3, PIF1, PIN3, PIR32, PLB5, PLC1, PLC2, PLD1, POL3, POL5, POL93, POP2,
POP3, POP4, POX1, PPG1, PRC2, PRI2, PRN4, PRP3, PRP45, PRP5, PRS1, PRS5, PRT1, PSD2, PST1, PTK2, PTP1, PTP3, PUF3, PUS4, PUS7, PUT2, PWP1, PZF1, QDR2,
RAC1, RAD18, RAD52, RAS1, RAX1, RBR1, RBT1, RBT5, RCL1, RCT1, RDN58, REI1, RFX1, RGS2, RHD2, RHO1, RHO2, RIM2, RIO2, RLI1, RLM1, RLP24, RMP1, RMS1, RNR3,
ROA1, RPA12, RPA190, RPA34, RPC19, RPC53, RPF1, RPF2, RPL7, RPO41, RPP1, RPR1, RPR2, RRN11, RRN3, RRP15, RRP6, RRP8, RRP9, RRS1, RSM22, RSR1, RTG3, RVS167, SAC3,
SAC6, SAC7, SAP10, SAP5, SAS10, SBA1, SCR1, SDA1, SEC27, SEC61, SEC62, SEC8, SEF1, SEH1, SEN1, SEN2, SEO1, SEP7, SFC1, SFL2, SGD1, SHE3, SKI8, SKN1, KER1,
SLN1, SMC1, SMF12, SMM1, SNF4, SNM1, SNO1, SNQ2, SNR52, SNU114, SNX4, SNZ1, SOD2, SOD3, SOD4, SOD5, SOF1, SOK1, SOU1, SPA2, SPB1, SPB4, SPE2, SPR28, SRO77,
SRP40, SRR1, SSD1, SSF1, SSK1, SSK2, SSO2, STD1, STE13, STP4, STT4, SUN41, SUR7, SWD3, TAZ1, TBF1, TEC1, TEL1, THG1, THI4, TIF3, TIF5, TIP120, TLO1, TLO10,
TLO13, TLO34, TLO5, TLO9, TOM70, TOP1, TRA1, TRM1, TRM2, TRM9, TRR1, TRY6, TSM1, TSR1, TSR2, TYR1, UBI4, UBP1, UBR1, UME6, URA3, USO1, UTP13, UTP18, UTP20,
UTP21, UTP22, UTP4, UTP8, VAN1, VCX1, VPS13, VPS51, VRG4, WAR1, WH11, WOR3, WSC1, WSC2, XOG1, XUT1, YHB4, YHM1, YKE2, YKU80, YMX6, YOR1, YOX1, YRB1, YTM1,
YVC1, YVH1, ZCF1, ZCF17, ZCF35, ZDS1, ZFU2, tE(UUC)1, tL(CAA)5, tL(CAA)6, tL(UAA)5, tP(AGG)1, tR(CCG)1, tV(AAC)3, tV(AAC)5, tV(AAC)6, tV(UAC)1
